Caption: Model for RAS-directed silencing of TSGs. (Top) RAS signaling through the MAPK and PI3K/AKT pathways results in increased levels of ZFP354B, which binds to the TSG promoter and initiates recruitment of other cofactors (which may or may not bind directly to ZFP354B). Recruitment of DNMT1 leads to methylation of the promoter and silencing of TSG expression. (Bottom) The RAS-directed signaling pathway can be targeted through pharmacological inhibition of MAPK or PI3K/AKT, which leads to reduced levels of ZFP354B. In the absence of ZFP354B binding, association of other cofactors with the promoter cannot be maintained, and, in conjunction with rapid DNA demethylation, the TSG is re-expressed.
Paper: Oncogenic RAS directs silencing of tumor suppressor genes through ordered recruitment of transcriptional repressors. Narendra Wajapeyee, et al. Genes Dev. 2013 Oct 15;27(20):2221-2226. PMC3814642, F4
Pathway figure: RAS-directed silencing of TSGs
